Organism: Homo sapiens
Assembly: Homotetramer

Components:
INSR processed chain (Insulin receptor, UniProt P06213-PRO_0000016687), 2 copies
INSR processed chain (Insulin receptor, UniProt P06213-PRO_0000016689), 2 copies

Disease: Type 2 diabetes mellitus [MONDO:0005148]: A type of diabetes mellitus that is characterized by insulin resistance or desensitization and increased blood glucose levels. This is a chronic disease that can develop gradually over the life of a patient and can be linked to both environmental factors and heredity.
EC: 2.7.10.1
Rhea reactions: RHEA:10596
Reactome: R-HSA-74706, R-HSA-74675
PDB structures: 1RQQ, 1IR3, 1GAG, 4XLV, 9JFD, 9JHS, 9JF9, 2HR7, 2AUH, 5J3H, 7YQ6, 8U4B
EMDB maps: EMD-41877, EMD-61490, EMD-61432, EMD-61431, EMD-34021
Evidence: physical interaction evidence used in manual assertion (ECO:0000353); intact:EBI-15599627
References: PMID 26027733, PMID 29512653, PMID 23457259

Complex: INSR, insulin receptor complex
Complex Portal accession: CPX-26675
Also called: INSR complex

Insulin (P01308) binding tyrosine kinase receptor complex. Regulates glucose homeostasis and normal human growth. Initiates key signalling pathways upon insulin binding. Activation of INSR leads to autophosphorylation and recruitment of insulin receptor substrates (IRS proteins), which in turn activate the PI3K-AKT and MAPK pathways, thereby regulating critical metabolic functions such as glucose uptake (via GLUT4 translocation), glycogen synthesis, lipid metabolism, and inhibition of hepatic glucose production. INSR also influences physiological processes including growth, development, and bone formation, partly through interactions with the growth hormone/IGF. INSR function is tightly regulated by internalization and recycling mechanisms, and its dysfunction can result in severe insulin resistance syndromes or contribute to the pathogenesis of diabetes mellitus.

Properties: The complex is composed of two extracellular alpha-chains and two transmembrane beta-chains. The alpha-chains are entirely extracellular and disulfide-linked, forming the ligand-binding site, while the beta-chains traverse the membrane and harbour the intracellular tyrosine kinase domain responsible for downstream signalling upon activation. The extracellular portion of the INSR includes leucine-rich domains (L1 and L2), a cysteine-rich region, and three fibronectin type III domains (FnIII-1, -2, -3), which contribute both to insulin binding and to conformational coupling between insulin engagement and kinase activation.

Gene Ontology: protein tyrosine kinase activity (GO:0004713); insulin receptor activity (GO:0005009); insulin receptor complex (GO:0005899); insulin binding (GO:0043559)